# Vitamin B1/Thiamine

Organism: Pseudomonas aeruginosa PAO1
Source: PAMDB

## Proteins
Thiamine-phosphate pyrophosphorylase (thiE, PA3976)

## Metabolites
Adenosine diphosphate; Thiamine pyrophosphate; Pyridoxal 5'-phosphate; Carbon dioxide; Thiamine monophosphate; Hydrogen Ion; Adenosine triphosphate